Pathway: CTP biosynthesis via de novo pathway
Organism: Listeria welshimeri serovar 6b (strain ATCC 35897 / DSM 20650 / CCUG 15529 / CIP 8149 / NCTC 11857 / SLCC 5334 / V8)

Class: Pyrimidine metabolism

Sub-pathway: UDP from UMP (UMPK route)
Step 1 of 1: Uridylate kinase, gene pyrH (lwe1328), UniProt A0AIB4, EC 2.7.4.22
  UMP + ATP = UDP + ADP [RHEA:24400]
  Regulation: Allosterically activated by GTP. Inhibited by UTP.
  Location: Cytoplasm
  Function: Catalyzes the reversible phosphorylation of UMP to UDP.
  Evidence for the pathway: by sequence model
